Caption: Proposed pathobiological functions and regulatory mechanisms of the Ras/cAMP/PKA signaling pathway in C. auris. The principal regulation of Cyr1 is conducted by Ras1, while cAMP degradation is handled by Pde1 and Pde2, serving minor and major roles, respectively. The Ras/cAMP/PKA pathway influences several phenotypes, including stress resistance, cell growth rate, ploidy change, nutrient starvation susceptibility, biofilm formation, and thermotolerance. These combined effects contribute to the virulence of C. auris. Notably, the inhibition of Bcy1 and Pde2 significantly heightens susceptibility to nutrient starvation and high temperature, underscoring their crucial role in C. auris pathogenicity.
Paper: Deciphering the regulatory mechanisms of the cAMP/protein kinase A pathway and their roles in the pathogenicity of Candida auris
. Ji-Seok Kim, et al. Microbiol Spectr. 2023;11(5):e02152-23. PMC10581177, F6
Pathway figure: Proposed pathobiological functions and regulatory mechanisms of the Ras/cAMP/PKA signaling pathway in C
